Caption: The mechanisms of fermented vegetables. PTS: Phosphoenolpyruvate-dependent sugar phosphotransferase system. The homotypic lactic fermentation pathway is indicated by the blue arrow. The heterotypic lactic fermentation pathway is indicated by the yellow arrow. The malate metabolic pathway is indicated by the red arrow. The citrate metabolic pathway is indicated by the purple arrow. The ethanol metabolic pathway is indicated by the green arrow.
Paper: Advancing Insights into Probiotics during Vegetable Fermentation. Yingzi Yuan, et al. Foods. 2023 Oct;12(20). PMC10606808, F2
Pathway figure: Mechanisms of fermented vegetables
